Pyridoxal 5'-phosphate salvage in Brucella suis biovar 1 (strain 1330)

Class: Cofactor metabolism

Sub-pathway: pyridoxal 5'-phosphate from pyridoxamine 5'-phosphate
Step 1 of 1: Pyridoxine/pyridoxamine 5'-phosphate oxidase, gene pdxH (BR0416), UniProt Q8G2A9, EC 1.4.3.5
  pyridoxamine 5'-phosphate + O2 + H2O = pyridoxal 5'-phosphate + H2O2 + NH4(+) [RHEA:15817]
  pyridoxine 5'-phosphate + O2 = pyridoxal 5'-phosphate + H2O2 [RHEA:15149]
  Cofactors: FMN
  Function: Catalyzes the oxidation of either pyridoxine 5'-phosphate (PNP) or pyridoxamine 5'-phosphate (PMP) into pyridoxal 5'-phosphate (PLP).
  Evidence for the pathway: by sequence model

Sub-pathway: pyridoxal 5'-phosphate from pyridoxine 5'-phosphate
Step 1 of 1: Pyridoxine/pyridoxamine 5'-phosphate oxidase, gene pdxH (BR0416), UniProt Q8G2A9, EC 1.4.3.5
  pyridoxamine 5'-phosphate + O2 + H2O = pyridoxal 5'-phosphate + H2O2 + NH4(+) [RHEA:15817]
  pyridoxine 5'-phosphate + O2 = pyridoxal 5'-phosphate + H2O2 [RHEA:15149]
  Cofactors: FMN
  Function: Catalyzes the oxidation of either pyridoxine 5'-phosphate (PNP) or pyridoxamine 5'-phosphate (PMP) into pyridoxal 5'-phosphate (PLP).
  Evidence for the pathway: by sequence model
